# ISX (intestine specific homeobox)

Organism: Homo sapiens
Source: CollecTRI
Content: signed transcription factor to target gene interactions collected from curated and text-mined resources

Targets with no sign in the literature, counted as activated by default (1):
- BCO1 (beta-carotene oxygenase 1): ExTRI; PMID 23393141
